MFS transporter, DHA1 family, solute carrier family 18 (vesicular polyamine transporter), member B1
KEGG ortholog K28754
Symbol: SLC18B1, VPAT

Functional classification:
KEGG Orthology (KO) > Brite Hierarchies > Protein families: signaling and cellular processes > Transporters
Transporters > Solute carrier family (SLC) > SLC18: Vesicular amine transporter

Genes in model organisms:
Homo sapiens (human): SLC18B1
Mus musculus (house mouse): Slc18b1
Caenorhabditis elegans (nematode): vpat-1
Rattus norvegicus (rat): Slc18b1
Danio rerio (zebrafish): slc18b1

Cross-references:
TC: 2.A.1.2.57

References:
Hiasa M et al. Identification of a mammalian vesicular polyamine transporter. Sci Rep 4:6836 (2014) doi:10.1038/srep06836
Fredriksson R et al. The polyamine transporter Slc18b1(VPAT) is important for both short and long time memory and for regulation of polyamine content in the brain. PLoS Genet 15:e1008455 (2019) doi:10.1371/journal.pgen.1008455
